Olfr13 (MGI:MGI:104812)
Organism: Mus musculus
Type: Gene Ontology causal activity model

Annotated activities:
- Or2a7 acts causally upstream of or within G protein-coupled receptor signaling pathway [PMID 14611657]
- Or2a7 acts causally upstream of or within sensory perception of smell [PMID 14611657]
- Or2a7 has olfactory receptor activity [PMID 14611657]
Other statements:
- Or2a7 (located in membrane) [PMID 14611657]